MNXR105864: Y+LAT2 Utilized transport

Reaction: Na(+) [side 1] + L-cysteine [side 1] + L-arginine [side 2] = Na(+) [side 2] + L-cysteine [side 2] + L-arginine [side 1]
Mass and charge balanced. Transport between compartments.

The same reaction in each source database:
- BiGG r1953 (Y+LAT2 Utilized transport): L-Cysteine [cytosol] + Sodium [cytosol] + L-Arginine [extracellular] = L-Arginine [cytosol] + L-Cysteine [extracellular] + Sodium [extracellular]
- Rhea 70847: L-cysteine(out) + L-arginine(in) + Na(+)(out) = L-cysteine(in) + L-arginine(out) + Na(+)(in)
- VMH r1953: Sodium [extracellular] + L-cysteine [extracellular] + L-arginine [cytosol] => Sodium [cytosol] + L-cysteine [cytosol] + L-arginine [extracellular]
